(R)-mevalonate biosynthesis in Pyrobaculum arsenaticum (strain DSM 13514 / JCM 11321 / PZ6)

Class: Metabolic intermediate biosynthesis

Sub-pathway: (R)-mevalonate from acetyl-CoA
Step 2 of 3: Hydroxymethylglutaryl-CoA synthase, gene Pars_0793, UniProt A4WJ12, EC 2.3.3.10
  acetoacetyl-CoA + acetyl-CoA + H2O => (3S)-3-hydroxy-3-methylglutaryl-CoA + CoA + H(+) [RHEA:10188]
  Evidence for the pathway: by sequence model
